Urea degradation in Lysinibacillus sphaericus (strain C3-41)

Class: Nitrogen metabolism

Sub-pathway: CO(2) and NH(3) from urea (urease route)
Step 1 of 1: Urease subunit gamma, gene ureA (Bsph_2699), UniProt B1HZE2, EC 3.5.1.5
  urea + 2 H2O + H(+) = hydrogencarbonate + 2 NH4(+) [RHEA:20557]
  Location: Cytoplasm
  Evidence for the pathway: by sequence model
Step 1 of 1: Urease subunit beta, gene ureB (Bsph_2700), UniProt B1HZE3, EC 3.5.1.5
  urea + 2 H2O + H(+) = hydrogencarbonate + 2 NH4(+) [RHEA:20557]
  Location: Cytoplasm
  Evidence for the pathway: by sequence model
